Trichlormethiazide Action Pathway (SMP0000121, PW000339)

Organism: Homo sapiens
Category: Metabolite Pathway / Drug Action

Reactions and transport
1. Transport: Trichlormethiazide [Cytosol] => Trichlormethiazide [Extracellular Space]; transporter: Solute carrier family 22 member 6 (SLC22A6)
2. Transport: L-Cysteine [Extracellular Space] => L-Cysteine [Cytosol]; transporter: Neutral and basic amino acid transport protein rBAT/B(0,+)-type amino acid transporter 1 (SLC3A1, SLC7A9)
3. Transport: Organic Anion [Cytosol] => Organic Anion [Extracellular Space]; transporter: Solute carrier family 22 member 6 (SLC22A6)
4. Transport: Chloride ion [Cytosol] + Potassium [Cytosol] => Chloride ion [Extracellular Space] + Potassium [Extracellular Space]; transporter: Solute carrier family 12 member 6 (SLC12A6)
5. Transport: Sodium [Extracellular Space] + 2 Chloride ion [Extracellular Space] + Potassium [Extracellular Space] => 2 Chloride ion [Cytosol] + Potassium [Cytosol] + Sodium [Cytosol]; transporter: Solute carrier family 12 member 1 (SLC12A1)
6. Transport: Sodium [Extracellular Space] + Chloride ion [Extracellular Space] => Chloride ion [Cytosol] + Sodium [Cytosol]; transporter: Solute carrier family 12 member 3 (SLC12A3)
7. Transport: Chloride ion [Cytosol] => Chloride ion [Extracellular Space]; transporter: Chloride channel protein ClC-Ka (CLCNKA)
8. Transport: Imino acids [Extracellular Space] + Sodium [Extracellular Space] + Chloride ion [Extracellular Space] => Imino acids [Cytosol] + Chloride ion [Cytosol] + Sodium [Cytosol]; transporter: Sodium- and chloride-dependent transporter XTRP3 (SLC6A20)
9. Transport: 3 Sodium [Cytosol] + 2 Potassium [Extracellular Space] => 3 Sodium [Extracellular Space] + 2 Potassium [Cytosol]; transporter: Sodium/potassium ATPase (ATP1B2, ATP1A1, ATP1B1, FXYD2, ATP1A4, ATP1A2, ATP1B3, ATP1A3)
10. Transport: Organic Cation [Cytosol] => Organic Cation [Extracellular Space]; transporter: Solute carrier family 22 member 2 (SLC22A2)
11. Transport: Sodium [Extracellular Space] => Sodium [Cytosol]; transporter: Epithelial Sodium Channel (SCNN1G, SCNN1D, SCNN1B, SCNN1A)
12. Transport: Large Neutral Amino Acids [Cytosol] => Large Neutral Amino Acids [Extracellular Space]; transporter: SLC3A2/4F2hc Large neutral amino acids transporter small subunit 1 (SLC7A5, SLC3A2), SLC3A2/4F2hc Large neutral amino acids transporter small subunit 2 (SLC7A8, SLC3A2)
13. Transport: Sodium [Extracellular Space] + L-Amino acid [Extracellular Space] => L-Amino acid [Cytosol] + Sodium [Cytosol]; transporter: Excitatory amino acid transporter 3 (SLC1A1)
14. Transport: L-Amino acid [Cytosol] + Sodium [Cytosol] => Sodium [Extracellular Space] + L-Amino acid [Extracellular Space]; transporter: Sodium-coupled neutral amino acid transporter 4 (SLC38A4)
15. Transport: L-Amino acid [Cytosol] + Sodium [Cytosol] => Sodium [Extracellular Space] + L-Amino acid [Extracellular Space]; transporter: SLC3A2/4F2hc Y+L amino acid transporter 2 (SLC3A2, SLC7A6), SLC3A2/4F2hc Y+L amino acid transporter 1 (SLC7A7, SLC3A2)
16. Transport: Hydrogen carbonate [Extracellular Space] => Hydrogen carbonate [Cytosol]
17. Transport: Hydrogen carbonate [Cytosol] => Hydrogen carbonate [Extracellular Space]
18. Transport: Urea [Cytosol] => Urea [Extracellular Space]; transporter: Urea transporter 2 (SLC14A2)
19. Transport: Urea [Extracellular Space] => Urea [Cytosol]; transporter: Urea transporter 2 (SLC14A2)

Regulation
Inhibition (-): Trichlormethiazide inhibition of Solute carrier family 12 member 3; Trichlormethiazide [Extracellular Space]; Solute carrier family 12 member 3 (SLC12A3) [Cell Membrane]

Linked pathways
Trichlormethiazide inhibition of Solute carrier family 12 member 3; Transcription/Translation (SMP0000019) via Epithelial Sodium Channel, Sodium/potassium ATPase, Active Mineralocorticoid receptor (Homo sapiens)_Aldosterone

Proteins
Sodium/potassium-transporting ATPase subunit alpha-3 (ATP1A3, P13637); Solute carrier family 22 member 2 (SLC22A2, O15244); ATPase, (Na+)/K+ transporting, beta 4 polypeptide (B7ZKV8); Chloride channel protein ClC-Ka (CLCNKA, P51800); Sodium/potassium-transporting ATPase subunit gamma (FXYD2, P54710); Large neutral amino acids transporter small subunit 2 (SLC7A8, Q9UHI5); Sodium/potassium-transporting ATPase subunit beta-3 (ATP1B3, P54709); Solute carrier family 12 member 6 (SLC12A6, Q9UHW9); Sodium- and chloride-dependent transporter XTRP3 (SLC6A20, Q9NP91); Solute carrier family 22 member 6 (SLC22A6, Q4U2R8); 4F2 cell-surface antigen heavy chain (SLC3A2, P08195); Y+L amino acid transporter 1 (SLC7A7, Q9UM01); Y+L amino acid transporter 2 (SLC7A6, Q92536); Sodium/potassium-transporting ATPase subunit beta-1 (ATP1B1, P05026); Amiloride-sensitive sodium channel subunit delta (SCNN1D, P51172); Solute carrier family 12 member 3 (SLC12A3, P55017); Amiloride-sensitive sodium channel subunit beta (SCNN1B, P51168); Sodium/potassium-transporting ATPase subunit beta-2 (ATP1B2, P14415); Excitatory amino acid transporter 3 (SLC1A1, P43005); Sodium/potassium-transporting ATPase subunit alpha-4 (ATP1A4, Q13733); Urea transporter 2 (SLC14A2, Q15849); Sodium/potassium-transporting ATPase subunit alpha-1 (ATP1A1, P05023); Sodium-coupled neutral amino acid transporter 4 (SLC38A4, Q969I6); Amiloride-sensitive sodium channel subunit alpha (SCNN1A, P37088); B(0,+)-type amino acid transporter 1 (SLC7A9, P82251); Neutral and basic amino acid transport protein rBAT (SLC3A1, Q07837); Large neutral amino acids transporter small subunit 1 (SLC7A5, Q01650); Mineralocorticoid receptor (NR3C2, P08235); Amiloride-sensitive sodium channel subunit gamma (SCNN1G, P51170); Sodium/potassium-transporting ATPase subunit alpha-2 (ATP1A2, P50993); Solute carrier family 12 member 1 (SLC12A1, Q13621)

Metabolites
Aldosterone; Chloride ion; Hydrogen carbonate; Imino acids; L-Amino acid; L-Cysteine; Large Neutral Amino Acids; Organic Anion; Organic Cation; Potassium; Sodium; Trichlormethiazide; Urea

Description
Trichlormethiazide is a pharmacologically-active small molecule that belongs to a class of drugs called thiazides. Thiazides and thiazide-like drugs are diuretics commonly employed to control hypertension. Trichloromethiazide acts by inhibiting chloride and potentially sodium reabsorption in the ascending loop of Henle, specifically at solute carrier family 12 member 3. This action results in increased fluid loss which ultimately reduces blood volume and pressure. Trichlormethiazide also acts to inhibit sodium uptake and increase potassium excretion which also serves to increase fluid loss. The long-term antihypertensive effects of thiazides and thiazide-like drugs such as trichlormethiazide are not well-characterized but may involve its action on carbonic anhydrases.

References
PMID 10653443, PMID 1092541, PMID 29126136, PMID 8812482, PMID 12112667, PMID 8528245, PMID 15644426, PMID 17502342, PMID 15914676, PMID 2430951, PMID 7536695, PMID 14702039, PMID 12953268, PMID 12539047, PMID 15174025